Pathway figure: Primary targets of antibiotics in S
Paper: Bacterial Targets of Antibiotics in Methicillin-Resistant Staphylococcus aureus. Harshad Lade, et al. Antibiotics (Basel). 2021 Apr;10(4):398. PMC8067735, F2
Text mining of the figure suggests these Homo sapiens genes: TCF23

Caption: The primary targets of antibiotics in S. aureus. Antibiotics can inhibit the growth of bacteria by targeting their cell wall, cell membrane, DNA replication, RNA synthesis, or ribosomes (protein synthesis), leading to bacterial death. Antibiotics can also inhibit folic acid biosynthesis through a pathway involving para-amino-benzoic acid (PABA), tetrahydrofolate (THF), and dihydrofolate (DHF) as precursors of folic acid.
